MNXR171409: reaction in the MetaNetX namespace

Reaction: O-octanoyl-L-seryl-[protein] (MNXM1091089) + CoA (MNXM727276) = L-seryl-[protein] (MNXM1091328) + octanoyl-CoA (MNXM1093479)
Not balanced or not checked.
Compounds:
- O-octanoyl-L-seryl-[protein] (MNXM1091089; rheaG:15484)
- CoA (MNXM727276; chebi:57287), C21H32N7O16P3S, charge -4, SMILES CC(C)(COP(=O)([O-])OP(=O)([O-])OC[C@H]1O[C@@H](N2C=NC3=C2N=CN=C3N)[C@H](O)[C@@H]1OP(=O)([O-])[O-])[C@@H](O)C(=O)NCCC(=O)NCCS
- L-seryl-[protein] (MNXM1091328; rheaG:9863)
- octanoyl-CoA (MNXM1093479; chebi:57386), C29H46N7O17P3S, charge -4, SMILES CCCCCCCC(=O)SCCNC(=O)CCNC(=O)[C@H](O)C(C)(C)COP(=O)([O-])OP(=O)([O-])OC[C@H]1O[C@@H](N2C=NC3=C2N=CN=C3N)[C@H](O)[C@@H]1OP(=O)([O-])[O-]

The same reaction in each source database:
- Rhea 59964: L-seryl-[protein] + octanoyl-CoA = O-octanoyl-L-seryl-[protein] + CoA
